Cybc1, P2rx7 mouse PMID:31862710
Organism: Mus musculus
Type: Gene Ontology causal activity model

Activities:
1. activity of Cybc1 [mutant phenotype: PMID 31862710]
   is causally upstream of or within gene expression [mutant phenotype: PMID 31862710]
2. activity of Cybc1 [mutant phenotype: PMID 31862710]
   is causally upstream of or within step 3 (cytokine production) [mutant phenotype: PMID 31862710]
3. cytokine production
   happens during: response to ATP [PMID 31862710]
   occurs in: macrophage [PMID 31862710]
4. activity of Cybc1 [mutant phenotype: PMID 31862710]
   is causally upstream of or within calcium ion transport [mutant phenotype: PMID 31862710]
5. activity of Cybc1 [direct assay: PMID 31862710]
   occurs in: endoplasmic reticulum [PMID 31862710]
6. activity of Cybc1 [mutant phenotype: PMID 31862710]
   is causally upstream of or within step 7 (protein folding) [mutant phenotype: PMID 31862710]
7. protein folding
   input: P2rx7 [PMID 31862710]
8. protein binding, enabled by Cybc1 [physical interaction: PMID 31862710]
9. protein binding, enabled by P2rx7 [physical interaction: PMID 31862710]

Gene products: Cybc1, P2rx7